Pathway figure: Association of Chronic Opisthorchis Infestation and Microbiota Alteration on Tumorigenesis in Cholangiocarcinoma
Paper: Association of Chronic Opisthorchis Infestation and Microbiota Alteration on Tumorigenesis in Cholangiocarcinoma. Thanika Ketpueak, et al. Clin Transl Gastroenterol. 2021 Jan;12(1):e00292. PMC8345922, F1

Caption: Microbiota alteration contributes to CCA carcinogenesis. Increased levels of commensal Helicobacter spp. during a parasitic OV infection result in chronic inflammation and abnormal cell proliferation of cholangiocytes. (1) Increased levels of conjugated bile acids (TUDCA and GUDCA) within the bile duct lumen from the increases in Helicobacter spp. lead to cholangiocyte inflammation through the NF-kB pathway. Proinflammatory cytokine IL-1, profibrotic cytokine TGF-β, and angiogenetic vascular endothelial growth factor are upregulated in cholangiocytes. (2) Helicobacter spp. can activate the mitogen-activated protein kinase pathway resulting in cholangiocyte proliferation. (3) Helicobacter spp. can dysregulate the cell cycle of cholangiocytes by phosphorylation of the RB, a tumor-suppressing protein, and then release transcription factor E2F resulting in abnormal cholangiocyte proliferation. E2F, E2 factor; GUDCA, glycoursodeoxycholic acid; NF-kB, nuclear factor-kappa B; OV, Opisthorchis viverrini; RB, retinoblastoma; TUDCA, tauroursodeoxycholic acid.
